Reaction: 1,2-Diacyl-sn-glycerol(16:1(9Z)/20:4(5Z,8Z,11Z,14Z)) (MNXM1091528) + Phosphatidylethanolamine(18:2(9Z,12Z)/20:4(5Z,8Z,11Z,14Z)) (MNXM1093895) = 1-18:2(9Z,12Z)-2-lysophosphatidylethanolamine (MNXM1091656) + Triacylglycerol (16:1(9Z)/20:4(5Z,8Z,11Z,14Z)/20:4(5Z,8Z,11Z,14Z)) (MNXM1094201)
Not balanced or not checked.
Compounds:
- 1,2-Diacyl-sn-glycerol(16:1(9Z)/20:4(5Z,8Z,11Z,14Z)) (MNXM1091528; biggM:12dgr1619Z204n6)
- Phosphatidylethanolamine(18:2(9Z,12Z)/20:4(5Z,8Z,11Z,14Z)) (MNXM1093895; biggM:pe182n6204n6)
- 1-18:2(9Z,12Z)-2-lysophosphatidylethanolamine (MNXM1091656; biggM:1agpe182)
- Triacylglycerol (16:1(9Z)/20:4(5Z,8Z,11Z,14Z)/20:4(5Z,8Z,11Z,14Z)) (MNXM1094201; biggM:tag1619Z204n6204n6)

The same reaction in each source database:
- BiGG: 1-18:2(9Z,12Z)-2-lysophosphatidylethanolamine + Triacylglycerol (16:1(9Z)/20:4(5Z,8Z,11Z,14Z)/20:4(5Z,8Z,11Z,14Z)) = 1,2-Diacyl-sn-glycerol(16:1(9Z)/20:4(5Z,8Z,11Z,14Z)) + Phosphatidylethanolamine(18:2(9Z,12Z)/20:4(5Z,8Z,11Z,14Z))

Names: Phospholipid: diacylglycerol acyltransferase (16:1(9Z)/20:4(5Z,8Z,11Z,14Z)/20:4(5Z,8Z,11Z,14Z))

Source identifiers: BiGG PLDAGAT_HDE_ARA_ARA_PE_13_c
MetaNetX MNXR161191
